Complex: 19S proteasome regulatory complex
Organism: Rattus norvegicus
Complex Portal accession: CPX-8962
Also called: 19S Proteasome Regulatory Particle
Assembly: Hetero 19-mer

Functions as a proteasome regulator when bound to the barrel-shaped 20S Proteasome to form the 26S Proteasome. Recognises and deubiquitinates substrates as they enter the 20S catalytic core, thereby enabling protein degradation and maintaining cellular protein homeostasis. Abundantly found as free 19S near synapses, where there is a large demand for protein turnover. Independently regulates synaptic proteins in the absence of the 20S core proteasome. Free 19S moonlights as a deubiquitinase (DUB) by binding and deubiquitynating lysine 63-ubiquitin (Lys63-ub) a non-proteasome-targeting ubiquitin linkage in AMPARs (alpha-amino-3-hydroxy-5-methyl-4-isoxazolepropionic acid receptor) to regulate synaptic transmission.

Properties: Subdivided into two subcomplexes, the lid and the base. The lid is composed of nine non-ATPase subunits (PSMD3, PSMD6-8, PSMD11-14 and SEM1), and the base, a ring of six different AAA+ family ATPases (PSMC1-6), as well as three ubiquitin receptors (PSMD2, PSMD4 and ADRM1). PSMC1-6 constitutes the molecular motor of the 26S proteasome and uses ATP-dependent motions to unfold and translocate protein substrates into the 20S proteolytic core. Uch37/Uchl5 is the DUB in free 19S that deubiquitynates Lys63 rather than PSMD14, which is associated with the 26S Proteasome. Minimal components needed for a free 19S subcomplex to exhibit DUB activity is not known but it is possible that free 19S states experimentally detected could represent a mixture of assembly states that are distinct from 20S-bound 19S. Complex components described here is based on free 19S particles detected in rat brain ascertained by mass spectrometry following an enzymatic reaction (PMID: 37228199).

Gene Ontology: proteasome accessory complex (GO:0022624); synaptic vesicle (GO:0008021); regulation of AMPA receptor activity (GO:2000311); deubiquitinase activity (GO:0101005)

Components:
Psmd14 (UniProt A0A0G2JZJ1), 1 copy
Uchl5 (UniProt A0A0G2K2A5), 1 copy
Psmd3 (UniProt A6HIT6), 1 copy
Psmd13 (26S proteasome non-ATPase regulatory subunit 13, UniProt B0BN93), 1 copy
Psmd7 (UniProt D4AEH3), 1 copy
Psmd8 (UniProt F1LMQ3), 1 copy
Psmd11 (26S proteasome non-ATPase regulatory subunit 11, UniProt F1LMZ8), 1 copy
Psmc6 (UniProt G3V6W6), 1 copy
Psmd1 (26S proteasome non-ATPase regulatory subunit 1, UniProt O88761), 1 copy
Psmc1 (26S proteasome regulatory subunit 4, UniProt P62193), 1 copy
Psmc5 (26S proteasome regulatory subunit 8, UniProt P62198), 1 copy
Psmd2 (26S proteasome non-ATPase regulatory subunit 2, UniProt Q4FZT9), 1 copy
Psmd12 (UniProt Q5XIC6), 1 copy
Psmc2 (26S proteasome regulatory subunit 7, UniProt Q63347), 1 copy
Psmc3 (26S proteasome regulatory subunit 6A, UniProt Q63569), 1 copy
Psmc4 (26S proteasome regulatory subunit 6B, UniProt Q63570), 1 copy
Psmd6 (UniProt Q6PCT9), 1 copy
Psmd4 (UniProt Q9ESH1), 1 copy
Adrm1 (Proteasomal ubiquitin receptor ADRM1, UniProt Q9JMB5), 1 copy

EC: 3.4.19.-
Evidence: physical interaction evidence used in manual assertion (ECO:0000353); intact:EBI-52330263
References: PMID 35625547, PMID 33729481, PMID 37508510, PMID 37228199